gliotoxin (cpd33741) in ModelSEED biochemistry

formula C13H14N2O4S2, charge 0, mass 326.385; SMILES CN1C(=O)[C@@]23CC4=CC=C[C@H](O)[C@H]4N2C(=O)[C@]1(CO)SS3; InChIKey FIVPIPIDMRVLAY-VDUILEQBSA-N

MetaCyc CPD-17052

Formed in:
- S-Adenosyl-L-methionine + N-desmethyl-gliotoxin <=> S-Adenosyl-homocysteine + H+ + gliotoxin (rxn46976)
Consumed in:
- NADH-P-OR-NOP + gliotoxin <=> NAD-P-OR-NOP + dithiogliotoxin (rxn44659)